RHEA:37879: aklanonic acid methyl ester cyclase

Enzyme classification: EC 5.5.1.23, aklanonic acid methyl ester cyclase
Equation: methyl aklanonate = aklaviketone
Left side:
- methyl aklanonate [methyl aklanonate(1−)]: CHEBI:77988; formula C22H17O8, charge -1; SMILES CCC(=O)CC(=O)c1c(CC(=O)OC)cc2c(c1O)C(=O)c1c([O-])cccc1C2=O
Right side:
- aklaviketone [aklaviketone(1−)]: CHEBI:77994; formula C22H17O8, charge -1; SMILES CC[C@@]1(O)CC(=O)c2c(cc3c(c2[O-])C(=O)c2c(O)cccc2C3=O)[C@H]1C(=O)OC
Reaction SMILES (left to right): CCC(=O)CC(=O)C1=C(CC(=O)OC)C=C2C(=O)C3=C(C(=O)C2=C1O)C([O-])=CC=C3>>CC[C@@]1(O)CC(=O)C2=C(/C=C3/C(=O)C4=C(C(=O)/C3=C/2[O-])C(O)=CC=C4)[C@H]1C(=O)OC
Status: approved, chemically balanced.
Cross-references: MetaCyc RXN-14844; KEGG R06681

Enzymes curated in Swiss-Prot (3 proteins, 3 organisms):
- Streptomyces peucetius: dnrD, Aklanonic acid methyl ester cyclase DnrD (Q54808; experimental; PMID:10200167, PMID:7601857)
- Streptomyces sp. (strain C5): dauD, Aklanonic acid methyl ester cyclase DauD (Q55215; experimental; PMID:7836284)
- Streptomyces galilaeus: acma, Aklanonic acid methyl ester cyclase AcmA (O52646)

Literature: PMID:16414075, PMID:10200167
